Theophylline
Bos taurus, Comparative Toxicogenomics Database, MeSH D013806

Theophylline results in increased expression of protein:
- PENK (PMID 3668539)

Interactions in context:
- Theophylline inhibits the reaction [gamma-Aminobutyric Acid results in increased activity of [GABRA1 protein binds to GABRB1 protein]] (PMID 14664509)
